Drug group: Methacholine
KEGG drug group DG01290

Class:
* Neuropsychiatric agent
* DG01490  Muscarinic cholinergic receptor agonist

Members:
* C07471  Methacholine
* D04970  Methacholine chloride (JAN/USP/INN)  <JP/US>
